HADH: pathway-derived functional interactions
Reactome functional interaction network. Organism: Homo sapiens.

- HADH is functionally linked, without direction, to [same complex, shared input] CLPP, CLPX, LONP1.